3,4,5,3',4'-pentachlorobiphenyl
Acipenser oxyrinchus oxyrinchus, Comparative Toxicogenomics Database, MeSH C023035

3,4,5,3',4'-pentachlorobiphenyl results in increased expression of mRNA:
- CYP1A (PMID 21543048)
